MNXR176003: RXN-11371.c

Reaction: S-methyl-5'-thioadenosine + 2-(3-amino-3-carboxypropyl)-L-histidine = S-adenosyl-L-methionine + L-Histidine-[translation elongation factor 2]
Not balanced or not checked.
Compounds:
- S-methyl-5'-thioadenosine (MNXM1101977; chebi:17509), C11H15N5O3S, charge 0, SMILES CSC[C@H]1O[C@@H](N2C=NC3=C2N=CN=C3N)[C@H](O)[C@@H]1O
- 2-(3-amino-3-carboxypropyl)-L-histidine (MNXM3804; chebi:17144), C10H16N4O4, charge 0, SMILES NC(CCC1=NC=C(C[C@H](N)C(=O)O)N1)C(=O)O
- S-adenosyl-L-methionine (MNXM1363767; chebi:59789), C15H23N6O5S, charge 1, SMILES C[S+](CC[C@H]([NH3+])C(=O)[O-])C[C@H]1O[C@@H](N2C=NC3=C2N=CN=C3N)[C@H](O)[C@@H]1O
- L-Histidine-[translation elongation factor 2] (MNXM96259; keggC:C20663), C7H8N4O2*2, charge 0, SMILES [*]NC(=O)[C@H](CC1=CNC=N1)NC([*])=O
EC numbers: 2.5.1.108 (2-(3-amino-3-carboxypropyl)histidine synthase)

The same reaction in each source database:
- ModelSEED rxn21736 (RXN-11371.c): S-Adenosyl-L-methionine + eEF-2-Histidines = H+ + 5-Methylthioadenosine + 2-(3-Carboxy-3-aminopropyl)-L-histidine
